Ankrah2021 - Genome scale metabolic model of Drosophila gut microbe Acetobacter tropicalis (BioModels MODEL2002040004): Lysine biosynthesis
Organism: Acetobacter tropicalis
9 reactions and 10 genes.

1. Aspartate kinase, EC 2.7.2.4
   L-Aspartate + ATP <-> 4-Phospho-L-aspartate + ADP  (cytoplasm)
   Genes: AtDm6_2927 or AtDm6_0723

2. Aspartate-semialdehyde dehydrogenase, EC 1.2.1.11
   4-Phospho-L-aspartate + H+ + NADPH <-> L-Aspartate 4-semialdehyde + NADP+ + Phosphate  (cytoplasm)
   Genes: AtDm6_1148

3. Dihydrodipicolinate synthase, EC 4.2.1.52
   L-Aspartate 4-semialdehyde + Pyruvate -> 2,3-Dihydrodipicolinate + 2 H2O + H+  (cytoplasm)
   Genes: AtDm6_2994

4. Dihydrodipicolinate reductase (NADPH), EC 1.17.1.8
   2,3-Dihydrodipicolinate + H+ + NADPH -> NADP+ + 2,3,4,5-Tetrahydrodipicolinate  (cytoplasm)
   Genes: AtDm6_0060

5. Tetrahydrodipicolinate succinylase, EC 2.3.1.117
   H2O + Succinyl-CoA + 2,3,4,5-Tetrahydrodipicolinate -> CoA + N-Succinyl-2-L-amino-6-oxoheptanedioate  (cytoplasm)
   Genes: AtDm6_0724

6. Succinyldiaminopimelate transaminase, EC 2.6.1.17
   L-Glutamate + N-Succinyl-2-L-amino-6-oxoheptanedioate <-> 2-Oxoglutarate + N-Succinyl-LL-2,6-diaminoheptanedioate  (cytoplasm)
   Genes: AtDm6_1431

7. Succinyl-diaminopimelate desuccinylase, EC 3.5.1.18
   H2O + N-Succinyl-LL-2,6-diaminoheptanedioate -> LL-2,6-Diaminoheptanedioate + Succinate  (cytoplasm)
   Genes: AtDm6_0725

8. Diaminopimelate epimerase, EC 5.1.1.7
   LL-2,6-Diaminoheptanedioate <-> meso-2,6-Diaminoheptanedioate  (cytoplasm)
   Genes: AtDm6_0191

9. Diaminopimelate decarboxylase, EC 4.1.1.20
   meso-2,6-Diaminoheptanedioate + H+ -> CO2 + L-Lysine  (cytoplasm)
   Genes: AtDm6_0322